Organism: Streptococcus pyogenes serotype M49 (strain NZ131)

Sub-pathway: D-fructose 6-phosphate from N-acetylneuraminate
Step 3 of 5: N-acetylmannosamine-6-phosphate 2-epimerase, gene nanE (Spy49_0211), UniProt B5XJP1, EC 5.1.3.9
  an N-acyl-D-mannosamine 6-phosphate => an N-acyl-D-glucosamine 6-phosphate [RHEA:23932]
  aldehydo-N-acetyl-D-mannosamine 6-phosphate => N-acetyl-D-glucosamine 6-phosphate [RHEA:25257]
  Function: Epimerase involved in the degradation of sialic acid. Converts N-acetylmannosamine-6-phosphate (ManNAc-6-P) to N-acetylglucosamine-6-phosphate (GlcNAc-6-P).
  Evidence for the pathway: by sequence model
Step 5 of 5: Glucosamine-6-phosphate deaminase, gene nagB (Spy49_1115c), UniProt B5XM45, EC 3.5.99.6
  alpha-D-glucosamine 6-phosphate + H2O = beta-D-fructose 6-phosphate + NH4(+) [RHEA:12172]
  Evidence for the pathway: by sequence model

Pathway: N-acetylneuraminate degradation (amino-sugar metabolism) in Streptococcus pyogenes serotype M49 (strain NZ131).
